Organism: Arabidopsis thaliana
Source: Gene Ontology annotations (TAIR)

Targets (1):
- SAC52 (Q93VT9), Ribosomal protein L16p/L10e family protein: target of protein kinase activity, mutant phenotype, PMID 19112492

Protein: CIK5
Regulator gene: AT5G16000, NSP-interacting kinase 1
